QXC-D-Ser-L-Ala-NRPS (cpd36199) in ModelSEED biochemistry

formula C29H40N7O12PR2S, charge 0; SMILES *[NH2+][C@@H](COP(=O)([O-])OCC(C)(C)[C@@H](O)C(=O)NCCC(=O)NCCSC(=O)[C@H](C)NC(=O)[C@@H](CO)NC(=O)c1cnc2ccccc2n1)C(*)=O

Synonyms: a quinoxaline-2-carboxyl-D-seryl-L-alanyl-[non-ribosomal peptide synthase]

MetaCyc QXC-D-Ser-L-Ala-NRPS

Formed in:
- 2 ATP + L-Alanine + L-Serine + QXC-ACP <=> 2 PPi + 2 AMP + 2 H+ + QXC-D-Ser-L-Ala-NRPS (rxn44804)
Consumed in:
- 4 ATP + 4 S-Adenosyl-L-methionine + 2 L-Cysteine + 2 L-Valine + 2 QXC-D-Ser-L-Ala-NRPS <=> 4 PPi + 4 AMP + 8 H+ + 2 ACP + triostin A dithiol (rxn40929)